Deoxyguanidinoproclavaminic acid
KEGG compound C06656
Also called: Deoxyguanidinoproclavaminate; Deoxyamidinoproclavaminate

[Properties]
- Formula: C9H16N4O3
- Exact mass: 228.1222
- Mol weight: 228.25

[Reactions]
- Deoxyguanidinoproclavaminic acid + 2-Oxoglutarate + Oxygen <=> Guanidinoproclavaminic acid + Succinate + CO2 (R05466, EC 1.14.11.21)
- L-N2-(2-Carboxyethyl)arginine + ATP <=> Deoxyguanidinoproclavaminic acid + AMP + Diphosphate (R05467, EC 6.3.3.4)

[Pathways]
- Clavulanic acid biosynthesis (map00331)
- Metabolic pathways (map01100)
- Biosynthesis of secondary metabolites (map01110)

[Modules]
- Clavaminate biosynthesis, arginine + glyceraldehyde-3P => clavaminate (M00674)

[Cross-references]
- PubChem: 8881
- PDB-CCD: PCX[PDBj]
- NIKKAJI: J648.549I
